6-phosphofructo-2-kinase / fructose-2,6-biphosphatase 3
KEGG ortholog K01103
Symbol: PFKFB3
EC: 2.7.1.105, 3.1.3.46

## Reactions catalysed
* beta-D-Fructose 2,6-bisphosphate + H2O <=> D-Fructose 6-phosphate + Orthophosphate (R00763)
* beta-D-Fructose 2,6-bisphosphate + H2O <=> beta-D-Fructose 6-phosphate + Orthophosphate (R02731)

## Pathways
* Fructose and mannose metabolism (map00051)
* Metabolic pathways (map01100)
* HIF-1 signaling pathway (map04066)
* AMPK signaling pathway (map04152)

## Functional classification
* Enzymes > 2. Transferases > 2.7  Transferring phosphorus-containing groups > 2.7.1  Phosphotransferases with an alcohol group as acceptor > 2.7.1.105  6-phosphofructo-2-kinase
* Enzymes > 3. Hydrolases > 3.1  Acting on ester bonds > 3.1.3  Phosphoric-monoester hydrolases > 3.1.3.46  fructose-2,6-bisphosphate 2-phosphatase

## Genes in model organisms
* Homo sapiens (human): PFKFB1, PFKFB2, PFKFB3, PFKFB4
* Mus musculus (house mouse): Pfkfb3
* Arabidopsis thaliana (thale cress): F2KP
* Rattus norvegicus (rat): Pfkfb3
* Danio rerio (zebrafish): pfkfb3
* Oryza sativa japonica (Japanese rice): 4337906

## Cross-references
* GO: 0003873 0004331

## References
* Watanabe F et al. Novel isoforms of rat brain fructose 6-phosphate 2-kinase/fructose 2,6-bisphosphatase are generated by tissue-specific alternative splicing. J Neurochem 69:1-9 (1997) PMID:9202288
